volinanserin
Homo sapiens, Comparative Toxicogenomics Database, MeSH C079049

Volinanserin affects the activity of protein:
- HTR2A (PMID 23611293)

Volinanserin results in decreased activity of protein:
- HTR2A (PMID 30713602)

Interactions in context:
- volinanserin binds to and results in decreased activity of HTR2A protein (PMID 19331461)
- [volinanserin binds to and results in decreased activity of HTR7 protein] inhibits the reaction [5-carboxamidotryptamine results in increased abundance of Cyclic AMP] (PMID 14578406)

Effects on cell and tissue processes:
- volinanserin inhibits the reaction [Cannabidiol results in increased positive regulation of apoptotic process], in Neural Stem Cells, Cell Line, Tumor (PMID 30713602)
